MNXR110192: reaction in the MetaNetX namespace

Reaction: (S)-carvone (MNXM1370993) = (1S,5S)-carveol (MNXM4886)
Not balanced or not checked.
Compounds:
- (S)-carvone (MNXM1370993; chebi:15399), C10H14O, charge 0, SMILES C=C(C)[C@H]1CC=C(C)C(=O)C1
- (1S,5S)-carveol (MNXM4886; chebi:232), C10H16O, charge 0, SMILES C=C(C)[C@H]1CC=C(C)[C@@H](O)C1

The same reaction in each source database:
- KEGG R06375: (4S,6S)-cis-Carveol <=> (+)-(S)-Carvone
- ModelSEED rxn39693: (4S,6S)-cis-Carveol = 2 H+ + (+)-(S)-Carvone
